MNXR200988: reaction in the MetaNetX namespace

Reaction: a 3'-end 2',3'-cyclophospho-ribonucleotide-RNA + a 5'-end dephospho-ribonucleoside-RNA = a ribonucleotidyl-ribonucleotide-RNA
Not balanced or not checked.
Compounds:
- a 3'-end 2',3'-cyclophospho-ribonucleotide-RNA (MNXM1090133; rheaG:10464)
- a 5'-end dephospho-ribonucleoside-RNA (MNXM1090787; rheaG:13936)
- a ribonucleotidyl-ribonucleotide-RNA (MNXM1563241; rheaG:17355)

The same reaction in each source database:
- Rhea 67796: a ribonucleotidyl-ribonucleotide-RNA = a 3'-end 2',3'-cyclophospho-ribonucleotide-RNA + a 5'-end dephospho-ribonucleoside-RNA
